A compound

Properties:
Formula: C27H32O13
Exact mass: 564.1843
Mol weight: 564.5352

This compound is Aloinoside A.
KEGG compound C17779

Cross-references:
PubChem: 96024098
ChEBI: 81331
NIKKAJI: J658.918I
